MNXR131597: (RS)-norcoclaurine 6-O-methyltransferase

Reaction: S-adenosyl-L-homocysteine (MNXM1102167) + Norprotosinomenine (MNXM168709) = (S)-S-adenosyl-L-methionine (MNXM1363766) + (R,S)-4'-O-Methylnorlaudanosoline (MNXM165351)
Not balanced or not checked.
Compounds:
- S-adenosyl-L-homocysteine (MNXM1102167; chebi:57856), C14H20N6O5S, charge 0, SMILES NC1=NC=NC2=C1N=CN2[C@@H]1O[C@H](CSCC[C@H]([NH3+])C(=O)[O-])[C@@H](O)[C@H]1O
- Norprotosinomenine (MNXM168709; sabiorkM:28137)
- (S)-S-adenosyl-L-methionine (MNXM1363766; chebi:142094), C15H23N6O5S, charge 1, SMILES C[S@@+](CC[C@H]([NH3+])C(=O)[O-])C[C@H]1O[C@@H](N2C=NC3=C2N=CN=C3N)[C@H](O)[C@@H]1O
- (R,S)-4'-O-Methylnorlaudanosoline (MNXM165351; sabiorkM:28138), C17H19NO4, charge 0, SMILES COC1=C(O)C=C(CC2NCCC3=CC(O)=C(O)C=C32)C=C1
EC numbers: 2.1.1.128 ((RS)-norcoclaurine 6-O-methyltransferase)

The same reaction in each source database:
- SABIO-RK 12920: S-Adenosyl-L-methionine + (R,S)-4'-O-Methylnorlaudanosoline = S-Adenosyl-L-homocysteine + Norprotosinomenine
